Acute Intermittent Porphyria (SMP0000344, PW000174)

Organism: Homo sapiens
Category: Metabolite Pathway / Disease

Description:
Acute intermittent porphyria (AIP), also called Swedish porphyria, is a rare inborn error of metabolism (IEM) and autosomal dominant disorder of heme biosynthesis caused by a defective HMBS gene. The HMBS gene codes for the protein hydroxymethylbilane synthase (porphobilinogen deaminase) which catalyzes the synthesis of porphobilinogen into hydroxymethylbilane. This disorder is characterized by a large accumulation of 5-aminolevulinic acid or porphobilinogen in both urine and serum. Most patients are asymptomatic between attacks. Symptoms of the disorder include abdominal pain, constipation, vomiting, hypertension, muscle weakness, seizures, delirium, coma, and depression. Treatment involves undertaking a high-carbohydrate diet and, during severe attacks, a glucose 10% infusion. It is estimated that AIP affects 5.9 per 1 000 000 people.

Proteins:
5-aminolevulinate synthase, nonspecific, mitochondrial (ALAS1, P13196); Uroporphyrinogen-III synthase (UROS, P10746); UDP-glucuronosyltransferase 2B11 (UGT2B11, O75310); Porphobilinogen deaminase (HMBS, P08397); Uroporphyrinogen decarboxylase (UROD, P06132); Coproporphyrinogen-III oxidase, mitochondrial (CPOX, P36551); Feline leukemia virus subgroup C receptor-related protein 2 (FLVCR2, Q9UPI3); Biliverdin reductase A (BLVRA, P53004); Beta-glucuronidase (GUSB, P08236); Ferritin, mitochondrial (FTMT, Q8N4E7); Protoheme IX farnesyltransferase, mitochondrial (COX10, Q12887); Ferrochelatase, mitochondrial (FECH, P22830); Delta-aminolevulinic acid dehydratase (ALAD, P13716); Cytochrome c oxidase assembly protein COX15 homolog (COX15, Q7KZN9); Protoporphyrinogen oxidase (PPOX, P50336); Heme oxygenase 1 (HMOX1, P09601)

Metabolites:
5-Aminolevulinic acid; A; AH2; Alcohol; Ammonia; Bilirubin; Bilirubin diglucuronide; Biliverdin; Carbon dioxide; Carbon monoxide; Coproporphyrin I; Coproporphyrin III; Coproporphyrinogen I; Coproporphyrinogen III; Farnesyl pyrophosphate; Fe2+; Fe3+; Glycine; Heme; Heme A; Heme O; Hydrogen; Hydrogen peroxide; Hydroxymethylbilane; NAD; NADH; Oxygen; Porphobilinogen; Protoporphyrin IX; Protoporphyrinogen IX; Succinyl-CoA; Uridine 5'-diphosphate; Uridine diphosphate glucuronic acid; Urobilinogen; Uroporphyrin I; Uroporphyrin III; Uroporphyrinogen I; Uroporphyrinogen III; Water

Reactions:
1. Glycine + Succinyl-CoA => 5-Aminolevulinic acid + Carbon dioxide; enzyme: 5-aminolevulinate synthase, nonspecific, mitochondrial (ALAS1); EC 2.3.1.37; in Cytosol
2. 5-Aminolevulinic acid => Porphobilinogen + 2 Water; enzyme: Delta-aminolevulinic acid dehydratase (ALAD); EC 4.2.1.24; in Cytosol
3. 4 Porphobilinogen + Water => 4 Ammonia + Hydroxymethylbilane; enzyme: Porphobilinogen deaminase (HMBS); EC 2.5.1.61; in Cytosol
4. Hydroxymethylbilane => Uroporphyrinogen III + Water; enzyme: Uroporphyrinogen-III synthase (UROS); EC 4.2.1.75; in Cytosol
5. Uroporphyrinogen III => Uroporphyrin III; in Cytosol
6. Uroporphyrinogen III => 4 Carbon dioxide + Coproporphyrinogen III; enzyme: Uroporphyrinogen decarboxylase (UROD); EC 4.1.1.37; in Cytosol
7. Transport: Coproporphyrinogen III [Cytosol] => Coproporphyrinogen III [Mitochondrion]
8. Coproporphyrinogen III => Coproporphyrin III; in Cytosol
9. Hydroxymethylbilane => Uroporphyrinogen I; in Cytosol
10. Uroporphyrinogen I => 4 Carbon dioxide + Coproporphyrinogen I; enzyme: Uroporphyrinogen decarboxylase (UROD); EC 4.1.1.37; in Cytosol
11. Coproporphyrinogen I => Coproporphyrin I; in Cytosol
12. Uroporphyrinogen I => Uroporphyrin I; in Cytosol
13. 2 Water + 4 Fe3+ => 4 Fe2+ + 4 Hydrogen + Oxygen; enzyme: Ferritin, mitochondrial (FTMT); EC 1.16.3.1; in Mitochondrion
14. Coproporphyrinogen III + 2 Hydrogen + Oxygen => 2 Carbon dioxide + 2 Water + Protoporphyrinogen IX; enzyme: Coproporphyrinogen-III oxidase, mitochondrial (CPOX); EC 1.3.3.3; in Mitochondrion
15. 3 Oxygen + Protoporphyrinogen IX => Protoporphyrin IX + 3 Hydrogen peroxide; enzyme: Protoporphyrinogen oxidase (PPOX); EC 1.3.3.4
16. Transport: Protoporphyrin IX [Mitochondrial Matrix] => Protoporphyrin IX [Mitochondrial Inner Membrane]
17. Fe2+ + Protoporphyrin IX => 2 Hydrogen + Heme; enzyme: Ferrochelatase, mitochondrial (FECH); EC 4.99.1.1; in Mitochondrion
18. Transport: Heme [Mitochondrion] => Heme [Cytosol]
19. Transport: Heme [Mitochondrion] => Heme [Cytoplasm]; transporter: Feline leukemia virus subgroup C receptor-related protein 2 (FLVCR2)
20. Farnesyl pyrophosphate + Heme => Heme O; enzyme: Protoheme IX farnesyltransferase, mitochondrial (COX10); EC 2.5.1.-; in Cytosol
21. Heme O => Heme A; enzyme: Cytochrome c oxidase assembly protein COX15 homolog (COX15); in Mitochondrion
22. 3 Oxygen + 3 AH2 + Heme => 3 A + Fe2+ + Biliverdin + Carbon monoxide + 3 Water; enzyme: Heme oxygenase 1 (HMOX1); EC 1.14.99.3; in Cytosol
23. NAD + Biliverdin => NADH + Bilirubin; enzyme: Biliverdin reductase A (BLVRA); EC 1.3.1.24; in Cytosol
24. Bilirubin + Uridine diphosphate glucuronic acid => Uridine 5'-diphosphate + Bilirubin diglucuronide; enzyme: UDP-glucuronosyltransferase 2B11 (UGT2B11); EC 2.4.1.17; in Cytosol
25. Bilirubin diglucuronide + Water => Alcohol + Urobilinogen; enzyme: Beta-glucuronidase (GUSB); EC 3.2.1.31; in Cytosol

Linked pathways:
Glycine and Serine Metabolism (SMP0000004) via Glycine

References:
PMID 13658350, PMID 7866402, PMID 329053, PMID 2246851, PMID 12372055, PMID 20301372, PMID 2263504, PMID 3671094, PMID 15489334, PMID 17966070, PMID 1716854, PMID 3463993, PMID 2875434, PMID 3816774, PMID 7916736, PMID 3174619, PMID 11112350